MRC1 (SGD:S000000566)
Organism: Saccharomyces cerevisiae S288C
Type: Gene Ontology causal activity model

Annotated activities:
- MRC1 has histone chaperone activity [PMID 39094570]
- MRC1 acts in telomere maintenance [PMID 17323081]
- MRC1 acts in maintenance of DNA repeat elements [PMID 18321795]
- MRC1 acts in regulation of nuclear cell cycle DNA replication (part of cellular response to osmotic stress) [PMID 23178807]
- MRC1 acts in DNA replication checkpoint signaling [PMID 11715016]
- MRC1 acts in mitotic intra-S DNA damage checkpoint signaling [PMID 11715016]
- MRC1 acts in DNA replication [PMID 16137625]
- MRC1 acts in subtelomeric heterochromatin formation [PMID 11331602]
- MRC1 acts in DNA repair [PMID 16219777]
- MRC1 acts in silent mating-type cassette heterochromatin formation [PMID 11331602]
- MRC1 acts in mitotic sister chromatid cohesion [PMID 17483413]
Other statements:
- MRC1 (located in nuclear periphery) [PMID 25817432]
- MRC1 (located in nuclear replication fork) [PMID 16103218]
- MRC1 (located in nucleus) [PMID 14562095]
- MRC1 (part of replication fork protection complex) [PMID 19819872]